Reactions and enzymes of one metabolic pathway
1. methanol + NAD+ = formaldehyde + NADH + H+
   enzyme: alcohol dehydrogenase (EC 1.1.1.1) [Homo sapiens ADH1A, ADH1B, ADH1C, ADH6, ADH7, ADH5; Mus musculus Adh1, Adh7, Adh5; Saccharomyces cerevisiae S288C ADH1, ADH2, ADH3, ADH4, ADH5, SFA1; Escherichia coli K-12 yiaY, adhE, adhP, eutG, frmA; Arabidopsis thaliana ADH1, At1g22430, At1g22440, At1g32780, At1g64710, At4g22110, At5g24760, At5g42250, ADH2]; 1,3-propanediol dehydrogenase (EC 1.1.1.202); methanol dehydrogenase (EC 1.1.1.244); alcohol dehydrogenase [NAD(P)+] (EC 1.1.1.71) [Homo sapiens CBR1; Mus musculus Cbr1]; (R)-specific secondary alcohol dehydrogenase (NADH) (EC 1.1.1.B4)
   note: natural substrates
   ids: KEGG R00605; MetaCyc METHANOL-DEHYDROGENASE-RXN; SABIO-RK 997; BRENDA BR29280
Gene names in square brackets are Swiss-Prot proteins with that EC number.

Pathway: methanol oxidation to formaldehyde II (MetaCyc pathway; reactions matched in BKMS-react)